LLGL1: innate immunity interactions
Curated in InnateDB. Organism: Homo sapiens.

Complex of 3 interactors (physical association). anti bait coimmunoprecipitation, epithelial cell, colorectal adenocarcinoma cell line, PMID 12725730
Complex of 5 interactors (physical association). anti bait coimmunoprecipitation, epithelial cell, colorectal adenocarcinoma cell line, PMID 12725730
LLGL1 interacts with ELAVL1 (physical association; LLGL1 rna). anti bait coimmunoprecipitation, epithelial cell, cervical cancer cell line, PMID 19322201